A compound

[Properties]
  Formula: CH4O4S
  Exact mass: 111.983
  Mol weight: 112.1051

[Reactions]
  this compound + H2O <=> Methanol + Sulfate (R01145, EC 3.1.6.16)

This compound is Monomethyl sulfate.
KEGG compound C02704
Also called: Methyl sulfate

[Cross-references]
  CAS: 75-93-4
  PubChem: 5667
  ChEBI: 17760
  PDB-CCD: V5B[PDBj]
  3DMET: B00486
  NIKKAJI: J1.470B
